Protein: EPN1 (epsin 1)
Species: Homo sapiens
Database: PhosphoSitePlus regulatory sites
Protein type: Motility/polarity/chemotaxis; Vesicle
UniProt: Q9Y6I3

Modified sites with a known effect (1):
- S382 phosphorylation: FSDPWGGsPAKPSTN | function: molecular association, regulation | protein binding: AP2A1 (disrupted); REPS2 (disrupted) | note: Phosphorylation inhibits binding  during mitosis. S357D mutation lost effect of insulin-dependent endocytosis.; Phosphorylation inhibits  during mitosis | PMID 10764745
